Post-translational regulation of the long and winding cholesterol synthesis pathway
Post-translational control of the long and winding road to cholesterol. Laura J. Sharpe, et al. J Biol Chem. 2020 Dec 18;295(51):17549-17559. PMC7762936, F2

Post-translational regulation of the long and winding cholesterol synthesis pathway. Cholesterol synthesis can be divided into the early pathway and post-lanosterol pathway, which in turn proceeds via the Bloch pathway or the Kandutsch–Russell pathway (containing C24-saturated derivatives of Bloch pathway intermediates). Depicted is the more widely utilized modified Kandutsch–Russell pathway, which bypasses upstream intermediates and downstream entry points. For simplicity, chemical structures are shown only for the sterol intermediates at the start and end of the Bloch and modified Kandutsch–Russell pathways. Red broken lines and inhibitory arrows indicate intermediates and E3 ligases that promote the degradation of HMGCR, whereas the red solid lines indicate intermediates that promote the degradation of other cholesterol synthesis enzymes (inhibitory arrows) or stabilize MARCHF6 (arrowheads). Note that for clarity, we have indicated only the major contributors to degradation of each enzyme. It is also likely that additional intermediates promote degradation of some enzymes, but these have yet to be explored. The E3 ubiquitin ligase MARCHF6 targets the enzymes indicated in purple. For more details, please refer to the text.

Automatic matches of the figure's words to Homo sapiens gene names (unchecked): ACAT2, HMGCR, RNF145, MVK, PMVK, LBR, MARCHF6, MVD, NSDHL, HSD17B7, IDI1, IDI2, DHCR24, FDPS, EBP, SC5D, DHCR7, LSS
